PDI’s dual role for PERK pathway activation under ER stress in cancer cells
Tumor cells rely on the thiol oxidoreductase PDI for PERK signaling in order to survive ER stress. Philip Kranz, et al. Sci Rep. 2020;10:15299. PMC7499200, F5

Model of PDI’s dual role for PERK pathway activation under ER stress in cancer cells.

Candidate Homo sapiens genes, from OCR of the figure and alias matching: EIF2AK3, EIF2A, ATF4
